Pathway figure: MHC-I antigen presentation during protein synthesis and turnover
Paper: Role for ribosome-associated quality control in sampling proteins for MHC class I-mediated antigen presentation. Débora Broch Trentini, et al. Proc Natl Acad Sci U S A. 2020 Feb 25;117(8):4099-4108. PMC7049129, F6

Caption: MHC-I antigen presentation during protein synthesis and turnover. The process of protein biosynthesis (left column) leading to stable, functional protein comprises multiple steps. Errors may result in DRiPs, which are targeted for ubiquitin-dependent proteasomal degradation and therefore can sample newly synthesized proteins for antigen presentation. The RQC pathway (top gray panel) functions to degrade stalled polypeptide chains in a manner independent of their folding state. This situation mainly arises from errors in mRNA synthesis and maturation. Our results suggest that failed cotranslational insertion into membranes of proteins with multiple transmembrane segments also causes stalling and triggers RQC-mediated degradation. Folding-dependent protein quality control pathways survey structural cues to identify errors in protein folding and assembly as well as mature protein damage (lower gray panel).
